Organism: Saccharomyces cerevisiae S288C
EC: 3.6.-.-
Location: Cytoplasm. Endoplasmic reticulum. Golgi apparatus.
General function: Inorganic ion transport and metabolism
Specific function: ATPase required for the post-translational delivery of tail-anchored (TA) proteins to the endoplasmic reticulum. Recognizes and selectively binds the transmembrane domain of TA proteins in the cytosol. This complex then targets to the endoplasmic reticulum by membrane-bound receptors GET1 and GET2, where the tail-anchored protein is released for insertion. This process is regulated by ATP binding and hydrolysis. ATP binding drives the homodimer towards the closed dimer state, facilitating recognition of newly synthesized TA membrane proteins. ATP hydolysis is required for insertion. Subsequently, the homodimer reverts towards the open dimer state, lowering its affinity for the GET1-GET2 receptor, and returning it to the cytosol to initiate a new round of targeting. Cooperates with the HDEL receptor ERD2 to mediate the ATP-dependent retrieval of resident ER proteins that contain a C-terminal H-D-E-L retention signal from the Golgi to the ER. Involved in low-level resistance to the oxyanions arsenite and arsenate, and in heat tolerance

Reactions
water + 7,8-dihydroneopterin 3'-phosphate => phosphate + 7,8-Dihydroneopterin

Metabolites
7,8-Dihydroneopterin; 7,8-dihydroneopterin 3'-phosphate; water

Gene Ontology
Function: binding; nucleoside binding; purine nucleoside binding; adenyl nucleotide binding; adenyl ribonucleotide binding; ATP binding
Process: biological regulation; regulation of biological quality; homeostatic process; chemical homeostasis; ion homeostasis; cellular ion homeostasis; cellular cation homeostasis; cellular metal ion homeostasis

References
PMID 8923743, PMID 9169867, PMID 17322287, PMID 11805837, PMID 12680698, PMID 14562095, PMID 14562106, PMID 16269340, PMID 16816426, PMID 16260785, PMID 18724936, PMID 19675567, PMID 19706470

Protein: ATPase GET3 (GET3, YDL100C, UniProt Q12154); also called Arsenical pump-driving ATPase, Arsenite-stimulated ATPase, Golgi to ER traffic protein 3, Guided entry of tail-anchored proteins 3